Tauroursodeoxycholic acid (cpd17168) in ModelSEED biochemistry

formula C26H44NO6S, charge -1; SMILES C[C@H](CCC(=O)NCCS(=O)(=O)[O-])[C@H]1CC[C@H]2[C@@H]3[C@@H](O)C[C@@H]4C[C@H](O)CC[C@]4(C)[C@H]3CC[C@]12C; InChIKey BHTRKEVKTKCXOH-LBSADWJPSA-M

Synonyms: 2-[(3alpha,7beta-dihydroxy-24-oxo-5beta-cholan-24-yl)amino]ethanesulfonate; 2-{[(3alpha,5beta,7beta)-3,7-dihydroxy-24-oxocholan-24-yl]amino}ethane-1-sulfonate; N-(3alpha,7beta-dihydroxy-5beta-cholan-24-oyl)taurine; N-(3alpha,7beta-dihydroxy-5beta-cholan-24-oyl)taurine(1-); N-ursodeoxycholoyltaurine(1-); tauroursodeoxycholate

KEGG C16868; MetaCyc CPD-18799; ChEBI 132028

Formed in:
- H2O [inside] + ATP [inside] + Tauroursodeoxycholic acid [inside] => ADP [inside] + Phosphate [inside] + H+ [inside] + Tauroursodeoxycholic acid [outside] (rxn52881)
- H2O [inside] + ATP [inside] + GSH [inside] + Tauroursodeoxycholic acid [inside] <=> ADP [inside] + Phosphate [inside] + GSH [outside] + H+ [inside] + Tauroursodeoxycholic acid [outside] (rxn56087)
- Taurine + Ursodeoxycholoyl-CoA <=> CoA + H+ + Tauroursodeoxycholic acid (rxn58139)
Consumed in:
- NADP + Tauroursodeoxycholic acid <=> NADPH + H+ + 7-oxotaurolithocholate (rxn56637)
- H2O + Tauroursodeoxycholic acid <=> Taurine + Ursodiol (rxn60224)